Synthesis pathway for functionalized nanoparticles 1A and 1B
Antioxidant Activity of Metal Nanoparticles Coated with Tocopherol-Like Residues—The Importance of Studies in Homo- and Heterogeneous Systems. Adrian Konopko, et al. Antioxidants (Basel). 2020 Jan;9(1):5. PMC7022694, S1
